Organism: Pseudomonas aeruginosa PAO1
Source: PAMDB

## Reactions of these enzymes among the pathway's metabolites
1. 2-dehydro-3-deoxy-D-gluconate 6-phosphate => D-glyceraldehyde 3-phosphate + pyruvate; enzyme: 2-keto-3-deoxy-6-phosphogluconate aldolase KDPG-aldolase (PA3181)

## Proteins
Phosphogluconate dehydratase (edd, PA3194); 2-keto-3-deoxy-6-phosphogluconate aldolase KDPG-aldolase (PA3181)

## Metabolites
Water; pyruvate; D-glyceraldehyde 3-phosphate; D-gluconate 6-phosphate; 2-dehydro-3-deoxy-D-gluconate 6-phosphate

Pathway: Entner-Doudoroff pathway I (ENTNER-DOUDOROFF-PWY)